9,10-Dihydroxybenzo[a]pyrene
KEGG compound C18278
Also called: Benzo[a]pyrene-9,10-diol

## Properties
- Formula: C20H12O2
- Exact mass: 284.0837
- Mol weight: 284.31

## Reactions
- Benzo[a]pyrene-cis-9,10-dihydrodiol + NAD+ <=> 9,10-Dihydroxybenzo[a]pyrene + NADH + H+ (R09183, EC 1.3.1.29)
- 9,10-Dihydroxybenzo[a]pyrene + Oxygen <=> cis-4-(8-Hydroxypyren-7-yl)-2-oxobut-3-enoate (R09184, EC 1.13.11.-)

## Pathways
- Polycyclic aromatic hydrocarbon degradation (map00624)
- Microbial metabolism in diverse environments (map01120)

## Cross-references
- CAS: 57303-98-7
- PubChem: 103061460
- ChEBI: 81629
